Complex: Amfr-Insig2 complex
Organism: Cricetulus griseus
Source: CORUM 5.0

Subunits:
1. Amfr
2. Insig2